Mospd2 mouse PMID:32353176
Organism: Mus musculus
Type: Gene Ontology causal activity model
Gene products: Mospd2

Activities in causal order:
1. activity of Mospd2 [PMID 32353176]
   is causally upstream of or within step 2 (inflammatory response) [PMID 32353176]

2. inflammatory response
   occurs in: monocyte [PMID 32353176]; blood [PMID 32353176]

3. activity of Mospd2 [PMID 32353176]
   is causally upstream of or within step 4 (cytokine production) [PMID 32353176]

4. cytokine production
   occurs in: T cell [PMID 32353176]

5. activity of Mospd2 [PMID 32353176]
   is causally upstream of or within monocyte migration into blood stream [PMID 32353176]

6. activity of Mospd2 [PMID 32353176]
   is causally upstream of or within step 7 (interleukin-4 production) [PMID 32353176]

7. interleukin-4 production
   occurs in: T cell [PMID 32353176]